sodium butyrate (cpd30649) in ModelSEED biochemistry

Formed in:
- sodium butyrate [inside] <=> sodium butyrate [outside] (rxn39221)